Curated chemical-gene interactions, Comparative Toxicogenomics Database
Organism: Pygoscelis adeliae

The compound results in decreased activity of protein:
- CYP1A (PMID 16949883)

Compound: Phenacetin (MeSH D010615)
